Ortholog: protein HokA
KEGG ortholog K18920
Symbol: hokA

Functional classification
  KEGG Orthology (KO) > Brite Hierarchies > Protein families: signaling and cellular processes > Prokaryotic defense system
  Prokaryotic defense system > Toxin-antitoxin system (TA system) > Type I TA system > Hok-Sok

Genes in model organisms
  Escherichia coli K-12 MG1655: hokA

References
  Pedersen K and Gerdes K. Multiple hok genes on the chromosome of Escherichia coli. Mol Microbiol 32:1090-102 (1999) doi:10.1046/j.1365-2958.1999.01431.x
